Relations of Homo sapiens RABGAP1 in Comparative Toxicogenomics Database, through Pathway Commons
Pathway Commons computed the links between genes from records about chemicals. Many just mean that two genes share a chemical or a treatment in the cited papers.

RABGAP1 has its state changed by AQP7 [PMID 11972053, 32406909]; AQP9 [PMID 11972053, 19341753, 32406909]; AS3MT [PMID 28537708, 32406909]; CTSL [PMID 23968587, 32406909]; GSTO1 [PMID 16930657, 32406909]; PNP [PMID 12928150, 19248796, 32406909]; SLCO1B1 [PMID 16479312, 32406909].
RABGAP1 is affected by (-)-epigallocatechin 3-gallate [PMID 22079256]; 2,2',4,4'-Tetrabromodiphenyl ether [PMID 31675489]; 2,4-dibromophenyl 2,4,6-tribromophenyl ether [PMID 31675489]; 2-methylcholine [PMID 21179406]; 3,3',5,5'-tetrabromobisphenol A [PMID 31675489]; 8-Br-cAMP [PMID 22079614]; FR900359 [PMID 37730182]; Resveratrol [PMID 23557933]; Selenium [PMID 19244175]; Vitamin E [PMID 19244175]; arsenite(3-) [PMID 32406909]; benzo[a]pyrene diol epoxide I [PMID 19150397]; bisphenol A [PMID 29275510, 31675489]; cadmium dichloride [PMID 26472689]; ethyl methanesulfonate [PMID 23649840]; formaldehyde [PMID 17938736]; gold molecular entity [PMID 34973136]; ivermectin [PMID 32959892]; lead(0) [PMID 19921347]; methyl methanesulfonate [PMID 23649840]; paracetamol [PMID 22230336]; potassium chromate [PMID 22079256]; silicon dioxide [PMID 25895662]; sodium arsenite [PMID 17879257, 30528433]; sunitinib [PMID 31533062].
RABGAP1 is affected by tert-butyl hydroperoxide [PMID 15336504]; valproic acid [PMID 23179753, 29154799].
RABGAP1 is in a complex with G3BP1.